Thiamine
Organism: Mus musculus

Receptors in cell-cell communication lists:
1. Slc19a1 (Reduced folate transporter): listed by MEBOCOST; metabolite transporter; PMID 28284395, 32498429
2. Slc19a2 (Thiamine transporter 1): listed by MEBOCOST; metabolite transporter; PMID 28284395, 32498429
3. Slc19a3 (Thiamine transporter 2): listed by MEBOCOST; metabolite transporter; PMID 28284395